PhoB regulon
Desulfovibrio vulgaris str. Miyazaki F, RegPrecise 3

Biological process: Phosphate metabolism
Effector: Inorganic phosphate
Regulator family: OmpR
Regulator locus tag: DvMF_0882
Regulog: PhoB - Desulfovibrionales
Regulator type: Transcription factor
Regulation mode: activator
Size: 12 genes in 8 operons
Method: comparative genomics reconstruction; positions are relative to the first gene's start codon

Regulated operons:
Operon DvMF_2565-pstC-2-pstA-2
  Site: GCGACACAGGATTGTAAC at -122 (score 5.1)
  DvMF_2565: periplasmic phosphate binding protein
  pstC-2 (DvMF_2566): Phosphate transport system permease protein PstC (TC 3.A.1.7.1)
  pstA-2 (DvMF_2567): Phosphate transport system permease protein PstA (TC 3.A.1.7.1)
Operon phoB
  Sites: TTGTCACGCCGTTGTCAC at -180 (score 5.3); ATGTCACATCCTTGTAAC at -86 (score 5)
  phoB (DvMF_0882): phosphate regulon transcriptional regulator PhoB
Operon DvMF_1040
  Sites: CCGCCACCGGGCCGCAAC at -176 (score 3.8); GCGTCACACCGCCGTCAC at -156 (score 5.2)
  DvMF_1040: PhoH family protein
Operon DvMF_3186-DvMF_3185
  Sites: ATGTCACCGTTCCGTAAC at -281 (score 5.1); CCGCGACACATCCGTAAC at -133 (score 4.3)
  DvMF_3186: Phosphate transport regulator (distant homolog of PhoU)
  DvMF_3185: Probable low-affinity inorganic phosphate transporter
Operon DvMF_0617
  Site: TCGTCATCTGTCCGTCAC at -37 (score 4.5)
  DvMF_0617: diguanylate cyclase/phosphodiesterase
Operon DvMF_0944
  Site: GTGACACACGTCCGCCAC at -185 (score 4)
  DvMF_0944: protein of unknown function DUF6 transmembrane
Operon DvMF_0655-DvMF_0656
  Site: ACGCCACACCATCGTCAC at -218 (score 4.6)
  DvMF_0655: SN-glycerol-3-phosphate transport ATP-binding protein UgpC (TC 3.A.1.1.3)
  DvMF_0656: Glycerol-3-phosphate ABC transporter, periplasmic glycerol-3-phosphate-binding protein (TC 3.A.1.1.3)
Operon DvMF_1169
  Site: CCGTAACCTTTCCGTAAC at -141 (score 4.5)
  DvMF_1169: conserved hypothetical protein
